alpha-1,2-mannosyltransferase
KEGG ortholog K13671
EC: 2.4.1.-

[Pathways]
  Lipoarabinomannan (LAM) biosynthesis (map00571)

[Functional classification]
  KEGG Orthology (KO) > Brite Hierarchies > Protein families: metabolism > Glycosyltransferases
  Glycosyltransferases > Polysaccharide > Bacterial polysaccharide (excluding LPS)

[Genes in model organisms]
  Mycobacterium tuberculosis H37Rv: Rv2181

[Cross-references]
  CAZy: GT87

[References]
  Kaur D et al. Lipoarabinomannan of Mycobacterium: mannose capping by a multifunctional terminal mannosyltransferase. Proc Natl Acad Sci U S A 105:17973-7 (2008) doi:10.1073/pnas.0807761105
